FMN1 (Homo sapiens): relations recorded in Comparative Toxicogenomics Database

FMN1 is affected by (+)-catechin [PMID 24763279]; 17beta-estradiol [PMID 25321415, 31614463, 32234386, 32387340]; Arsenic [PMID 25304211]; BKM120 [PMID 36139627]; Bisphenol B [PMID 32387340]; FR900359 [PMID 37730182]; S-(1,2-dichlorovinyl)-L-cysteine [PMID 35811015]; aflatoxin B1 [PMID 30157460]; aristolochic acid A [PMID 33212167]; benzo[a]pyrene [PMID 20064835, 27901495, 30157460]; benzo[a]pyrene diol epoxide I [PMID 20382639]; benzo[e]pyrene [PMID 30157460]; bisphenol A [PMID 30951980, 32387340]; cadmium atom [PMID 35301059]; cisplatin [PMID 27392435]; entinostat [PMID 27188386]; gold molecular entity [PMID 34973136]; methapyrilene [PMID 30157460]; methylmercury chloride [PMID 28001369]; niclosamide [PMID 36318118]; picene [PMID 32251684]; potassium chromate [PMID 22714537]; progesterone [PMID 21795739]; sotorasib [PMID 36139627]; sunitinib [PMID 31533062].
FMN1 is affected by trametinib [PMID 36139627]; trichostatin A [PMID 27188386]; valproic acid [PMID 23179753, 25979313, 28001369]; vorinostat [PMID 27188386]; xylitol [PMID 32275922].